Causal activity model. Organism: Danio rerio.

1. activity of itgb2 [PMID 31042481]
   is causally upstream of, negative effect (-) definitive hemopoiesis [PMID 31042481]

2. activity of smchd1 [PMID 31042481]
   is causally upstream of or within, positive effect (+) definitive hemopoiesis [PMID 31042481]

3. activity of ccn2a [PMID 31042481]
   is causally upstream of or within, negative effect (-) definitive hemopoiesis [PMID 31042481]

Gene products: ccn2a, itgb2, smchd1

Model: ZDB-PUB-190507-6 hematopoiesis